A lipid-related gene of Danio rerio (LIPID MAPS Proteome Database).

Function: Carrier of the growing fatty acid chain in fatty acid biosynthesis.
Similarity: Contains 1 acyl carrier domain.
GO process: fatty acid biosynthetic process (IEA)
Domains: Acyl carrier protein (ACP); Acyl carrier protein-like; Phosphopantetheine attachment site

The entry described above is ndufab1a, NADH dehydrogenase (ubiquinone) 1, alpha/beta subcomplex, 1a (Danio rerio).